Regulon: MntR regulon
Species: Citrobacter koseri ATCC BAA-895
Database: RegPrecise 3
Biological process: Manganese homeostasis
Effector: Manganese ion, (Mn2+)
Regulator family: DtxR
Regulator locus tag: CKO_02301
Regulog: MntR - Enterobacteriales
Regulator type: Transcription factor
Regulation mode: repressor
Size: 12 genes in 5 operons
Method: comparative genomics reconstruction; positions are relative to the first gene's start codon

Regulated operons:
Operon mntH
  Site: AAACATAGCAAAGGCTATGTTT at -16 (score 6.9)
  mntH (CKO_00404): Manganese transporter, NRAMP family
Operon sitA-sitB-sitC-sitD
  Site: TAACATAGCAAAGGCTATATTC at -42 (score 6.7)
  sitA (CKO_04090): Iron and manganese ABC transporter, substrate-binding protein
  sitB (CKO_04091): Iron and manganese ABC transporter, ATP-binding protein
  sitC (CKO_04092): Iron and manganese ABC transporter, permease protein 1
  sitD (CKO_04093): Iron and manganese ABC transporter, permease protein 2
Operon sitA-sitB-sitC-sitD
  Site: AAATATAGCCTGTGCTATGTTG at -88 (score 6.1)
  sitA (CKO_00940): Iron and manganese ABC transporter, substrate-binding protein
  sitB (CKO_00939): Iron and manganese ABC transporter, ATP-binding protein
  sitC (CKO_00938): Iron and manganese ABC transporter, permease protein 1
  sitD (CKO_00937): Iron and manganese ABC transporter, permease protein 2
Operon mntR-ybiR
  Site: AGATATAGCACAGGCTATATTA at -129 (score 6.9)
  mntR (CKO_02301): Manganese homeostasis transcriptional regulator MntR, DtxR family
  ybiR (CKO_02300): Predicted divalent ion symporter, PF03600
Operon mntP
  Sites: AGATATAGCCTGAACTATGTTT at -416 (score 5.2); AAACATAGCTAAGGCTATATTC at -373 (score 6.4)
  mntP (CKO_01156): Manganese efflux pump
